These images represent the evolving picture of medicine that is driving the development of nanotechnologies for the investigation, diagnosis, and treatment of cancer
Nanotechnology and Cancer. James R. Heath, et al. Annu Rev Med. ;59:251-265. PMC3706454, F1

These images represent the evolving picture of medicine that is driving the development of nanotechnologies for the investigation, diagnosis, and treatment of cancer. (a) A mammogram exemplifies traditional, phenomenological, single-parameter cancer diagnostic techniques. (b) The “cancer pathways” model for understanding the differential response of certain cancers to molecular therapies. Each pathway is comprised of a cascade of interacting proteins (circled in yellow). Genetic mutation of a protein within a pathway can lead to cancer. Identifying which pathway is altered typically involves the analysis of multiple mRNAs and proteins from the cancerous tissue. If the altered pathway is correctly diagnosed, then that information can lead to the appropriate prescription of drugs. (c) A dynamic network model of disease. This model, compared to the cancer pathways model, more accurately reflects the complex interrelationships between various proteins within a biological system. It is thus a truer reflection of the molecular nature of the disease, but it also can be mined for biomarkers that can be diagnostic for the progression of the disease. Such biomarkers can potentially be harnessed for detecting disease prior to the emergence of clinical symptoms (dynamic network model images courtesy of Leroy Hood.
